SynGO synapse annotation of Lamp5
GO-CAM causal activity model. Organism: Mus musculus.
Rationale: Figure 3a: Immunofluorescence labeling for LAMP5 and GAD65 proteins demonstrates co-labelling in GABAergic axon terminals in the globus pallidus. However, LAMP5 immunoreactivity never overlaps with vGLUT1, thus it is absent from glutamatergic synapses. Figure 3d: Electron microscopy immunogold labeling showed gold particles linked to the LAMP5 antibody were always associated with the typical synapses that granule neurons in the olfactory bulb form on the apical dendrites of mitral cells. Figure 4a,b: confocal imaging of immunofluorescence labeling for LAMP5 and VGAT showed strong co-localization Figure 4c: synaptic vesicles immunoisolated using a VGAT antibody showed LAMP5 is specifically found in the VGAT positive fraction. authors conclude: "these data suggest that LAMP5 is expressed in subpopulations of GABAergic neurons where it largely co-localizes in synaptic vesicles with VGAT". Experimental description: "LAMP5 conditional mutant mice were generated by the KO-KI Booster platform, CIPHE, Marseille..." (p.2/19) antibody: LAMP5 antibody described in PMID:21642595 note that the antibody was validated using knockout mice in Figure 2
Gene products: Lamp5

Annotated activities:
1. activity of Lamp5 [confocal microscopy, direct assay, electron microscopy, immunodetection assay: PMID 27272053]
   occurs in: synaptic vesicle (part of GABA-ergic synapse (part of globus pallidus)) [PMID 27272053]

2. activity of Lamp5 [confocal microscopy, direct assay, electron microscopy, immunodetection assay: PMID 27272053]
   occurs in: synaptic vesicle (part of GABA-ergic synapse (part of olfactory bulb)) [PMID 27272053]